Olfr204 (MGI:MGI:3030038)
Organism: Mus musculus
Type: Gene Ontology causal activity model

Annotated activities:
- Or5ac22 acts causally upstream of or within G protein-coupled receptor signaling pathway [sequence alignment: PMID 14611657]
- Or5ac22 acts causally upstream of or within sensory perception of smell [sequence alignment: PMID 14611657]
- Or5ac22 has olfactory receptor activity [sequence alignment: PMID 14611657]
Other statements:
- Or5ac22 (located in membrane) [sequence alignment: PMID 14611657]